Possible Homo sapiens genes, matched automatically to the figure's text: TLR4, TLR2, CTD, RELA, CCL5
Possible Mus musculus genes, matched automatically to the figure's text: Tlr2, Rela, H3, Ccl5

Caption: Long noncoding RNAs (lncRNAs) regulate innate immune responses through activation of RIG‐I and via deregulation of epigenetic mechanisms. A, Under normal circumstances in the resting state of macrophages, RIG‐I exists in the autoinhibited state with the CARD2 domain of RIG‐I binding to the insertion region of the helicase. With the invasion of the 5′‐triphosphate double‐stranded viral RNA, the CTD senses and binds the viral RNA, which leads to the structural transformation of RIG‐I into an open conformation and the release of CARDs, thereby mediating downstream signaling and induction of IFN‐β expression. After sensing the extracellular IFN‐β signal, TLR2 upregulates the expression of lnc‐Lsm3b, which inhibits RIG‐I‐mediated immune responses by binding to RIG‐I and suppresses the production of IFN‐β and other anti‐inflammatory factors. B, TLR2 and TLR4 induce the expression of lincRNA‐Cox2 through the NF‐κB signal pathway upon LPS or Pam3CKS4 stimulation. On the one hand, lincRNA‐Cox2 promotes the binding of the Mi‐2/NuRD complex in the promoter region of IL‐12b, decreasing histone H3K27 acetylation and increasing H3K27 dimethylation, which leads to lincRNA‐Cox2‐mediated transinhibition of the secondary response gene IL‐12b. Alternatively, upon LPS stimulation, lincRNA‐Cox2 is assembled into the SWI/SNF complex and acts to recruit NF‐κB to the complex, which plays an important role in the regulation of SWI/SNF‐associated chromatin remodeling and the transactivation of advanced inflammatory response genes
Paper: Long noncoding RNAs: Novel regulators of virus‐host interactions. Shaoqiong Liu, et al. Rev Med Virol. 2019 Jul;29(4):e2046. PMC7169114, F2
Pathway figure: Long noncoding RNAs (lncRNAs) regulate innate immune responses through activation of RIG‐I and via deregulation of epigenetic mechanisms
